Organism: Homo sapiens

Regulation collected from pathway and interaction resources:
- Binding partners, no direction known: MUC7 [Lit-BM-17, SPIKE; PMID 16203048, 17145710]; OVGP1 [HINT, HPRD; PMID 10728974, 9109822]

Intercellular roles and location: ecm, extracellular, secreted

Target: STATH
Identifier: P02808
Protein name: Statherin